Transcription factor: BARX2 (BARX homeobox 2)
Organism: Homo sapiens
Source: CollecTRI
Content: signed transcription factor to target gene interactions collected from curated and text-mined resources

Activated targets (6):
- CCND1 (cyclin D1): GEREDB; PMID 20657655
- CDH6 (cadherin 6): ExTRI, GEREDB; PMID 11585719, 15034005
- FGF12 (fibroblast growth factor 12): GOA; PMID 14744868
- MMP9 (matrix metallopeptidase 9): GEREDB; PMID 16636675
- MYOD1 (myogenic differentiation 1): GEREDB; PMID 19269978
- SMN2 (survival of motor neuron 2, centromeric): ExTRI, NTNU curated; PMID 19269978

Targets with no sign in the literature, counted as activated by default (10):
- BARX2 (BARX homeobox 2): ExTRI; PMID 15728386
- TIMP1 (TIMP metallopeptidase inhibitor 1): ExTRI; PMID 16636675
- TIMP3 (TIMP metallopeptidase inhibitor 3): ExTRI; PMID 16636675
- ESR1 (estrogen receptor 1): TRRUST; PMID 16636675
- SOX5 (SRY-box transcription factor 5): GEREDB; PMID 16636675
- HSPA9 (heat shock protein family A (Hsp70) member 9): GEREDB; PMID 16636675
- ACTA2 (actin alpha 2, smooth muscle): NTNU curated; PMID 19269978
- RBM15 (RNA binding motif protein 15): GEREDB; PMID 16636675
- L1CAM (L1 cell adhesion molecule): ExTRI, GEREDB; PMID 15034005, 9122247
- NCAM1 (neural cell adhesion molecule 1): ExTRI, GEREDB; PMID 10781615, 15034005
